Sodium channel protein type 11 subunit alpha (gene SCN11A, UniProt Q9UI33, HMDBP09091, locus 3p22.2); also called PN5, Peripheral nerve sodium channel 5, Sensory neuron sodium channel 2, Sodium channel protein type XI subunit alpha, Voltage-gated sodium channel subunit alpha Nav1.9, hNaN

Organism: Homo sapiens
Location: Membrane; Multi-pass membrane protein
General function: Involved in ion channel activity
Specific function: This protein mediates the voltage-dependent sodium ion permeability of excitable membranes. Assuming opened or closed conformations in response to the voltage difference across the membrane, the protein forms a sodium-selective channel through which sodium ions may pass in accordance with their electrochemical gradient. It is a tetrodotoxin-resistant sodium channel isoform. Also involved, with the contribution of the receptor tyrosine kinase NTRK2, in rapid BDNF-evoked neuronal depolarization
Domains: Ion_trans (PF00520), Na_trans_assoc (PF06512)

Associated metabolites
Sodium; Cocaine (PMID 17139284, 17016423); Zonisamide (PMID 20025128, 18433351, 20001433, 14704463, 19948168, 15511691, 19557119)

Gene Ontology
Component: macromolecular complex; voltage-gated sodium channel complex; sodium channel complex; cation channel complex; ion channel complex; cell part; protein complex; membrane
Function: cation channel activity; voltage-gated sodium channel activity; sodium channel activity; transporter activity; ion channel activity; ion transmembrane transporter activity; substrate-specific transmembrane transporter activity; transmembrane transporter activity
Process: transmembrane transport; establishment of localization; monovalent inorganic cation transport; sodium ion transport; cation transport; ion transport; transport

References
PMID 16641997, PMID 15302875, PMID 10580103, PMID 10623608, PMID 12384689, PMID 12536125